Pathway: 1,2-propanediol degradation
Organism: Lachnoclostridium phytofermentans (strain ATCC 700394 / DSM 18823 / ISDg) (Clostridium phytofermentans)

Class: Polyol metabolism

Member: Phosphate propanoyltransferase, gene pduL (Cphy_1183), UniProt A9KN62, EC 2.3.1.222
  propanoyl-CoA + phosphate = propanoyl phosphate + CoA [RHEA:28046]
  Cofactors: Zn(2+)
  Location: Bacterial microcompartment
  Function: Involved in 1,2-propanediol (1,2-PD) utilization within the bacterial microcompartment (BMC) dedicated to 1,2-PD degradation by catalyzing the conversion of propanoyl-CoA to propanoyl-phosphate.
